Codeine (cpd03684) in ModelSEED biochemistry

formula C18H22NO3, charge 1, mass 299.0; SMILES COc1ccc2c3c1O[C@H]1[C@@H](O)C=C[C@H]4[C@@H](C2)[NH+](C)CC[C@@]341; InChIKey OROGSEYTTFOCAN-DNJOTXNNSA-O

Synonyms: (5alpha,6alpha)-7,8-Didehydro-4,5-epoxy-3-methoxy-17- methylmorphinan-6-ol; (5alpha,6alpha)-7,8-Didehydro-4,5-epoxy-3-methoxy-17-methylmorphinan-6-ol; (5alpha,6alpha,17S)-3-methoxy-17-methyl-7,8-didehydro-4,5-epoxymorphinan-17-ium-6-ol; 3-methoxy-17-methyl-7,8-didehydro-4,5alpha-epoxymorphinan-17-ium-6alpha-ol; 7,8-Didehydro-4,5-epoxy-3-methoxy-17-methyl-(5,6)-morphinan-6-ol; codeine cation

KEGG C06174; MetaCyc CODEINE; ChEBI 57871

Formed in:
- Morphine <=> Codeine (rxn02626)
- H2O + Formaldehyde + Morphine + Oxidized flavoprotein <=> O2 + Codeine + Reduced flavoprotein (rxn11992, EC 1.14.14.1)
Consumed in:
- NADP + Codeine <=> NADPH + H+ + Codeinone (rxn03473, EC 1.1.1.247)
- UDPglucuronate + Codeine <=> UDP + H+ + Codeine-6-glucuronide (rxn11789, EC 2.4.1.17)
- Codeine => Norcodeine (rxn11792, EC 1.14.14.1)
- O2 + Codeine + Reduced flavoprotein <=> H2O + Formaldehyde + Oxidized flavoprotein + Norcodeine (rxn12031, EC 1.14.14.1)
- O2 + 2-Oxoglutarate + Codeine => CO2 + Succinate + Formaldehyde + Morphine (rxn16239, EC 1.14.11.32)